7,8-dihydroneopterin triphosphate biosynthesis in Corynebacterium aurimucosum (strain ATCC 700975 / DSM 44827 / CIP 107346 / CN-1) (Corynebacterium nigricans)

Class: Cofactor biosynthesis

Sub-pathway: 7,8-dihydroneopterin triphosphate from GTP
Step 1 of 1: GTP cyclohydrolase 1, gene folE (cauri_2243), UniProt C3PJE8, EC 3.5.4.16
  GTP + H2O = 7,8-dihydroneopterin 3'-triphosphate + formate + H(+) [RHEA:17473]
  Evidence for the pathway: by sequence model
